Effects of tobacco smoking on the activation pathways of the complement system and subsequent inflammatory responses
Impact of smoking on the complement system: a narrative review. Ahmed B. Alarabi, et al. Front Immunol. 2025;16(NA). PMC12221900, F1

The effects of tobacco smoking on the activation pathways of the complement system and subsequent inflammatory responses. The complement system can be activated via the Classical Pathway (initiated by the antigen-antibody complex, activating C1q), the Lectin Pathway (triggered by lectin binding to mannose), and the Alternative Pathway (activated by pathogens or foreign bodies, involving C3b, factor B, factor D, and properdin). These pathways converge at C3 convertase, which cleaves C3 into C3a (promoting inflammation via C3a receptor) and C3b (enhancing opsonization). C5 convertase then cleaves C5 into C5a (recruiting inflammatory cells via C5a receptor) and C5b (initiating the formation of the Membrane Attack Complex leading to cell lysis). Tobacco smoking increases C1q levels, enhancing Classical Pathway activation, while constituents like tobacco glycoprotein, particulate matter, and metals influence complement activity. Smoking decreases regulatory proteins (CD55, CD46, CFH), increasing complement activation, and elevates C3a and C5a levels, heightening inflammation and cell recruitment. Non-canonical pathways such as coagulation, fibrinolytic, and kallikrein-kinin systems, and platelet activation can be triggered by inflammatory response and participate in activating the complement system

Candidate Homo sapiens genes, from OCR of the figure and alias matching: C2, C3, CD46, CD55, CFH, C5, C7, C6, C9
